Organism: Vibrio vulnificus (strain CMCP6)

Member: Elongation factor P, gene efp (VV1_1264), UniProt Q8DCX6
  Location: Cytoplasm
  Function: Involved in peptide bond synthesis. Alleviates ribosome stalling that occurs when 3 or more consecutive Pro residues or the sequence PPG is present in a protein, possibly by augmenting the peptidyl transferase activity of the ribosome. Modification of Lys-34 is required for alleviation.
  Evidence for the pathway: by sequence model
Member: Elongation factor protein EfpL, gene efpL (VV1_3058), UniProt Q8D8C2
  Location: Cytoplasm
  Function: Involved in peptide bond synthesis. Alleviates ribosome stalling at di-proline-containing sequences; in rare cases stalled nascent peptides lacking di-Pro can also be rescued.
  Evidence for the pathway: by sequence model

Pathway: polypeptide chain elongation (protein biosynthesis) in Vibrio vulnificus (strain CMCP6).
